EC 3.1.6.12: N-acetylgalactosamine-4-sulfatase (BRENDA) (part 3 of 3)
Reaction: hydrolysis of the 4-sulfate groups of the N-acetyl-D-galactosamine 4-sulfate units of chondroitin sulfate and dermatan sulfate

Ruane, T.; Haskins, M.; Cheng, A.; Wang, P.; Aguirre, G.; Knox, V.W.; Qi, Y.; Tompkins, T.; ONeill, C.A. Pharmacodynamics, pharmacokinetics and biodistribution of recombinant human N-acetylgalactosamine 4-sulfatase after 6 months of therapy in cats using different IV infusion durations (2016), Mol. Genet. Metab., 117, 157-163 .
Organisms: Homo sapiens
Protein: ARSB (P15848)
Application: medicine (administration of recombinant enzyme as 2- and 4-h intravenous infusions using a feline model of mucopolysaccharidosis VI does not lead to significant differences in clinical outcomes such as urinary glycosaminoglycan excretion, tissue glycosaminoglycan storage, tissue galsulfase activity, and beta-glucuronidase but all are significantly different to control animals)
Names used: ASB

Mashima, R.; Ohira, M.; Okuyama, T.; Tatsumi, A. Quantification of the enzyme activities of iduronate-2-sulfatase, N-acetylgalactosamine-6-sulfatase and N-acetylgalactosamine-4-sulfatase using liquid chromatography-tandem mass spectrometry (2018), Mol. Genet. Metab. Rep., 14, 36-40 .
Organisms: Homo sapiens
Application: medicine (application of a combined assay for defects in iduronate-2-sulfatase (ID2S) leading to mucopolysaccharidosis II, and N-acetylgalactosamine-6-sulfatase (GALN) and N-acetylgalactosamine-4-sulfatase (ARSB) defects related to mucopolysaccharidosis IVA and MPS VI, respectively. The average enzyme activities of ID2S, GALN, and ARSB in random neonates are 19.6, 1.7, and 13.4 micromol/h/l, respectively. The average enzyme activities of ID2S, GALN, and ARSB in disease-affected individuals are 0.5, 0.3, and 0.3 micromol/h/l, respectively)

Zhang, J.; Liang, H.; Zhu, L.; Gan, W.; Tang, C.; Li, J.; Xu, R. Expression and distribution of arylsulfatase B are closely associated with neuron death in SOD1 G93A transgenic mice (2018), Mol. Neurobiol., 55, 1323-1337 .
Organisms: Mus musculus
Protein: Arsb (P50429)
Function: physiological function (abnormal expression and distribution of ARSB are closely associated with the neuron death in the superoxide dismutase mutant G93A transgenic mice. ARSB participates in the pathogenesis of amyotrophic lateral sclerosis (ALS), the relative deficiency of ARSB expression and redistribution in the anterior horn of gray matter and the posterior horn of gray matter of spinal cord in ALS-like superoxide dismutase G93A transgenic mice is closely associated with the neuron death)
Source tissue: spinal cord (ARSB is extensively expressed and distributed in the entire spinal cord. Expression in anterior horn of gray matter is significantly higher than that in the posterior horn of gray matter and significantly higher than that in the central canal. ARSB is mainly distributed in the microglia and neuron cells in the wild-type mice)
Names used: ARSB

Bhattacharyya, S.; Feferman, L.; Tobacman, J.K. Chondroitin sulfatases differentially regulate Wnt signaling in prostate stem cells through effects on SHP2, phospho-ERK1/2, and Dickkopf Wnt signaling pathway inhibitor (DKK3) (2017), Oncotarget, 8, 242-260 .
Organisms: Homo sapiens
Protein: ARSB (P15848)
Function: physiological function (in prostate stem cells, when N-acetylgalactosamine-4-sulfatase ARSB is reduced by silencing or galactosamine-N-acetyl-6-sulfatase GALNS is increased by overexpression, activity of non-receptor tyrosine phosphatase SHP2 declines, attributable to increased binding of SHP2 with C4S. This leads to increases in phospho-ERK1/2, Myc/Max nuclear DNA binding, DNA methyltransferase (DNMT) activity and expression, and methylation of the Dickkopf Wnt signaling pathway inhibitor (DKK)3 promoter and to reduced DKK3 expression. Since DKK3 negatively regulates Wnt/beta-catenin signaling, silencing of ARSB or overexpression of GALNS increases Wnt/beta-catenin signaling)
Source tissue: prostate gland
Application: medicine (in human prostate cancer tissues, the N-acetylgalactosamine-4-sulfatase ARSB activity is reduced and the galactosamine-N-acetyl-6-sulfatase GALNS activity is increased, compared to normal prostate tissue)

Bhattacharyya, S.; Feferman, L.; Tobacman, J. Inhibition of phosphatase activity follows decline in sulfatase activity and leads to transcriptional effects through sustained phosphorylation of transcription factor MITF (2016), PLoS ONE, 11, e0153463 .
Organisms: Homo sapiens, Mus musculus
Protein: ARSB (P15848) [Homo sapiens]; Arsb (P50429) [Mus musculus]
Function: physiological function (a decline in ARSB activity increases transmembrane glycoprotein NMB expression. Protein tyrosine phosphatase SHP2 activity declines due to increased binding with chondroitin 4-sulfate when ARSB is reduced. When SHP2 activity is inhibited, phosphorylations of p38 mitogen-associated phosphokinase and of microphthalmia-associated transcription factor increase, leading to transmembrane glycoprotein NMB promoter activation. In contrast, constitutively active SHP2 and overexpression of ARSB inhibit NMB expression) [Homo sapiens, Mus musculus]
Source tissue: Hep-G2 cell [Homo sapiens]; liver [Mus musculus]

Bhattacharyya, S.; Feferman, L.; Tobacman, J. Dihydrotestosterone inhibits arylsulfatase B and Dickkopf Wnt signaling pathway inhibitor (DKK)-3 leading to enhanced Wnt signaling in prostate epithelium in response to stromal Wnt3A (2019), Prostate, 79, 689-700 .
Organisms: Homo sapiens
Protein: ARSB (P15848)
Expression: down-regulated (exposure to 5alpha-dihydrotestosterone increases ARSB and DKK3 promoter methylation, resulting in decreased expression)
Source tissue: prostate gland; prostate gland cancer cell (compared to normal prostate cells or stroma, in malignant epithelium, expression of ARSB and Dickkopf Wnt Signaling Pathway Inhibitor DKK3 declines, and expression of galactose-6-sulfate-sulfatase and Wnt signaling targets increases)

Bhattacharyya, S.; Feferman, L.; Tobacman, J.K. Effect of CFTR modifiers on arylsulfatase B activity in cystic fibrosis and normal human bronchial epithelial cells (2016), Pulm. Pharmacol. Ther., 36, 22-30 .
Organisms: Homo sapiens
Protein: ARSB (P15848)
Source tissue: epithelial cell (bronchial epithelial cell)
Application: medicine (ARSB is reduced in cystic fibrosis cells and increases when defective cystic fibrosis transmembrane conductance regulator CFTR is repaired. The CFTR potentiator VRT-532 increases ARSB activity and expression to the level in normal bronchial epithelial cells. Concomitantly, total sulfated glycosaminoglycans and chondroitin 4-sulfate decline, secreted interleukin IL-8 increases, secreted IL-6 declines, and neutrophil chemotaxis to the spent media obtained from the potentiator-treated cystic fibrosis cells increases)

Lin, W.D.; Ke, Y.Y.; Chou, I.C.; Wang, C.H.; Tsai, F.J. Deletion of exon 4 in the N-acetylgalactosamine-4-sulfatase gene in a Taiwanese patient with mucopolysaccharidosis type VI (2015), Tohoku J. Exp. Med., 235, 267-273 .
Organisms: Homo sapiens
Protein: ARSB (P15848)
Variants: a homozygous deletion of exon 4 is observed in a 5-year-old girl who presented with an exaggerated, convex curvature of the back at the age of one year. The mutation leads to abnormal excretion of dermatan sulfate in the urine and extremely low leukocyte ARSB activity. The deletion leads to a truncated protein that lacks most of the catalytic domain. The patient received recombinant human ARSB as enzyme replacement therapy at an early stage (2 years), and responded positively in terms of skeletal development and other developmental milestones